Glycan: (Gal)2 (Glc)1 (GlcNAc)1 (Neu)1 (Cer)1
KEGG glycan G05351

[Properties]
- Mass: 938.8 (Cer)
- Composition: (Gal)2 (Glc)1 (GlcNAc)1 (Neu)1 (Cer)1

[Cross-references]
- CCSD
- GlyTouCan: G41893RM
- JCGGDB: JCGG-STR027797
